EC 3.1.4.17: 3',5'-cyclic-nucleotide phosphodiesterase (BRENDA) (part 1 of 5)
KEGG pathways: Purine metabolism

Lim, S.T.; Krishnan, A.K.; Ong, K.K. Purification and characterisation of the second form of cyclic 3',5'-nucleotide phosphodiesterase from Rhizobium fredii (1989), Biochim. Biophys. Acta, 991, 353-358.
Organisms: Sinorhizobium fredii
Substrates and products: 3',5'-cAMP + H2O -> 5'-AMP; 3',5'-cGMP + H2O -> 5'-GMP; nucleoside 3',5'-cyclic phosphate + H2O -> nucleoside 5'-phosphate
Metals and ions: Ba2+ (40% stimulation at 0.25 mM); Ca2+ (40% stimulation at 0.25 mM); Co2+ (stimulates at 2.5 mM); Mg2+ (stimulates at 2.5 mM); Mn2+ (stimulates at 2.5 mM); no metal ion required
Activators (+): 2-mercaptoethanol (stimulates); ascorbic acid (stimulates); dithiothreitol (stimulates); glutathione (reduced, stimulates)
Inhibitors (-): Al3+ (strongly inhibitory at 2.5 mM); Fe2+ (strongly inhibitory at 2.5 mM); Fe3+ (strongly inhibitory at 2.5 mM); Zn2+ (strongly inhibitory at 2.5 mM)
KM: 0.0018 mM for 3',5'-cAMP; 0.002 mM for 3',5'-cGMP
Specific activity: 0.096 µmol/min/mg
Subunits: oligomer (SDS-PAGE); oligomer (x * 28000)
Molecular weight: 28000 Da (x * 28000); 82000 Da (Rhizobium fredii MAR-1, gel filtration)
pH optimum: 7-7.5
Thermal stability: 28 °C (80% of activity remaining after 7 days); 60 °C (20 min, no loss of activity); 70 °C (20 min, 20% loss of activity)
Purification: 95.7fold

Ulloa, R.M.; Rubinstein, C.P.; Molina, L.; Torres, H.N.; Tellez-Inon, M.T. Cyclic nucleotide phosphodiesterase activity in Neurospora crassa. Purification by immunoaffinity chromatography and characterization (1988), FEBS Lett., 241, 219-222.
Organisms: Neurospora crassa
Substrates and products: nucleoside 3',5'-cyclic phosphate + H2O -> nucleoside 5'-phosphate
Metals and ions: Ca2+ (Ca2+/calmodulin dependent)
Inhibitors (-): inhibition by monoclonal antibodies
Subunits: monomer (1 * 41000, SDS-PAGE)
Molecular weight: 41000 Da (SDS-PAGE)
Purification: immunoaffinity chromatography

Shaw, N.; Harding, R.W. Heat-stable, calcium-inhibited cyclic nucleotide phosphodiesterase from Neurospora crassa (1987), Phytochemistry, 27, 1281-1288.
Organisms: Neurospora crassa
Substrates and products: 3',5'-cAMP + H2O -> 5'-AMP; 3',5'-cCMP + H2O -> 5'-CMP; 3',5'-cGMP + H2O -> 5'-GMP; nucleoside 3',5'-cyclic phosphate + H2O -> nucleoside 5'-phosphate
Activators (+): ethylene glycol bis(beta-aminoethyl ether)-N,N'-tetraacetic acid (activation)
Inhibitors (-): Ca2+ (micromolar concentrations)
Molecular weight: 83000 Da (gel filtration in presence of EGTA, monomer); 151000 Da (gel filtration in presence of EGTA, dimer); 330000-400000 Da (gel filtration in presence of EGTA, tetramer)

Ryan, J.A.; Toscano, W.A. Multiple forms of cyclic nucleotide phosphodiesterase in a murine adrenal cortex cell line (Y-1) (1985), Arch. Biochem. Biophys., 241, 403-412.
Organisms: Mus musculus
Substrates and products: 3',5'-cAMP + H2O -> 5'-AMP; 3',5'-cGMP + H2O -> 5'-GMP; nucleoside 3',5'-cyclic phosphate + H2O -> nucleoside 5'-phosphate
Metals and ions: Ca2+ (Ca2+/calmodulin stimulated)
Inhibitors (-): Calmidazolium (soluble but not particulate form); cAMP (particulate enzyme); Chloropromazine (soluble but not particulate form); ethylene glycol bis(beta-aminoethyl ether)-N,N'-tetraacetic acid (soluble but not particulate form); N-(6-Aminohexyl)-5-chloro-1-naphthalenesulfonamide (soluble but not particulate form)
KM: 0.03 mM for 3',5'-cGMP (soluble enzyme); 0.09 mM for 3',5'-cAMP (particulate enzyme); 0.1 mM for 3',5'-cGMP (particulate enzyme); 0.125 mM for 3',5'-cAMP (soluble enzyme)
Source tissue: Y-1 cell
Purification: 540fold

Orellana, O.; Jedlicki, E.; Allende, C.C.; Allende, J.E. Properties of a cyclic nucleotide phosphodiesterase of amphibian oocytes that is activated by calmodulin and calcium, by tryptic proteolysis, and by phospholipids (1984), Arch. Biochem. Biophys., 231, 345-354.
Organisms: Xenopus laevis
Substrates and products: 3',5'-cAMP + H2O -> 5'-AMP; 3',5'-cGMP + H2O -> 5'-GMP; nucleoside 3',5'-cyclic phosphate + H2O -> nucleoside 5'-phosphate
Metals and ions: Ca2+ (Ca2+/calmodulin stimulated)
Activators (+): lysophosphatidylcholine (stimulation); lysophosphatidylethanolamine (stimulation); phosphatidylinositol (stimulation); stearate (stimulation); Subtilisin (stimulation, slightly more effective than trypsin); Trypsin (activation)
Inhibitors (-): cortisol; linoleic acid
KM: 0.005 mM for 3',5'-cGMP; 0.03 mM for 3',5'-cAMP
Source tissue: oocyte
Subunits: monomer (1 * 66000, SDS-PAGE); oligomer (SDS-PAGE); oligomer (x * 66000)
Molecular weight: 66000 Da (SDS-PAGE); 140000 Da (gel filtration)
Stability: 50% glycerol stabilizes
Purification: 2000fold

Grant, P.G.; Colman, R.W. Purification and characterization of a human platelet cyclic nucleotide phosphodiesterase (1984), Biochemistry, 23, 1801-1807.
Organisms: Homo sapiens
Substrates and products: 3',5'-cAMP + H2O -> 5'-AMP; 3',5'-cGMP + H2O -> 5'-GMP; nucleoside 3',5'-cyclic phosphate + H2O -> nucleoside 5'-phosphate
Metals and ions: Mg2+ (required); Mn2+ (required)
Inhibitors (-): 3-isobutyl-1-methylxanthine; cAMP; cGMP; dipyridamole; papaverine
KM: 0.00002 mM for 3',5'-cGMP; 0.00018 mM for 3',5'-cAMP
Source tissue: platelet
Subunits: dimer (SDS-PAGE); dimer (2 * 61000)
Molecular weight: 61000 Da (2 * 61000); 140000 Da (gel filtration)
Purification: 2500-3000fold

Yamamoto, T.; Manganiello, V.C.; Vaughan, M. Purification and characterization of cyclic GMP-stimulated cyclic nucleotide phosphodiesterase from calf liver. Effects of divalent cations on activity (1983), J. Biol. Chem., 258, 12526-12533.
Organisms: Bos taurus
Protein: calf
Substrates and products: 3',5'-cAMP + H2O -> 5'-AMP; 3',5'-cGMP + H2O -> 5'-GMP; nucleoside 3',5'-cyclic phosphate + H2O -> nucleoside 5'-phosphate
Metals and ions: Co2+ (stimulates); Mg2+ (stimulates); Mn2+ (stimulates)
Inhibitors (-): Co2+ (inhibits at concentrations higher than optimal); Mg2+ (inhibits at concentrations higher than optimal); Mn2+ (inhibits at concentrations higher than optimal)
KM: 0.015 mM for 3',5'-cGMP; 0.033 mM for 3',5'-cAMP
kcat: 567 s-1 for cAMP (stimulation with Mg2+ or Mn2+); 667 s-1 for cGMP (stimulation with Mg2+ or Mn2+)
Specific activity: 1.33 µmol/min/mg
Source tissue: liver
Molecular weight: 102000 Da (SDS-PAGE); 201000 Da (sedimentation coefficient, Stokes radius)
Storage: -70°C, 15% glycerol, 5 mg/ml ovalbumin, stable for at least 4 months
Purification: 13900fold

Fischer, U.; Amrhein, N. Cyclic nucleotide phosphodiesterase of Chlamydomonas reinhardtii (1974), Biochim. Biophys. Acta, 341, 412-420.
Organisms: Chlamydomonas reinhardtii
Substrates and products: 3',5'-cGMP + H2O -> guanosine 5'-phosphate

Nair, K.G. Purification and properties of 3',5'-cyclic nucleotide phosphodiesterase from dog heart (1966), Biochemistry, 5, 150-157.
Organisms: Canis lupus familiaris
Substrates and products: 3',5'-cCMP + H2O -> 5'-CMP; 3',5'-cdAMP + H2O -> 5'-dAMP; nucleoside 3',5'-cyclic phosphate + H2O -> nucleoside 5'-phosphate
Metals and ions: Co2+ (can substitute for Mg2+); Mg2+ (dependent on); Mn2+ (can substitute for Mg2+)
Activators (+): imidazole; NH4+ (stimulates)
Inhibitors (-): Caffeine (noncompetitive, dog heart); Co2+ (inhibits at higher concentrations); Mg2+ (inhibits at higher amounts)
Source tissue: heart
pH optimum: 8.5-9.2
Purification: 173fold

Shaw, N.M.; Harding, R.W. Calcium inhibition of a heat-stable cyclic nucleotide phosphodiesterase from Neurospora crassa (1983), FEBS Lett., 152, 295-298.
Organisms: Neurospora crassa
Substrates and products: 3',5'-cAMP + H2O -> 5'-AMP; 3',5'-cGMP + H2O -> 5'-GMP; not: 2',3'-cAMP; nucleoside 3',5'-cyclic phosphate + H2O -> nucleoside 5'-phosphate
Activators (+): EDTA (reverses Ca2+ inhibition); ethylene glycol bis(beta-aminoethyl ether)-N,N'-tetraacetic acid (reverses Ca2+ inhibition)
Inhibitors (-): Ba2+; Ca2+; Co2+; Cu2+; Mn2+; Ni2+; Zn2+
Thermal stability: 95 °C (stable up to)

Lim, S.T.; Palanisamy, U.M.; Ong, K.K. Purification and properties of 3',5'-cyclic nucleotide phosphodiesterase from Rhizobium fredii MAR-1 (1986), Arch. Microbiol., 146, 142-146.
Organisms: Sinorhizobium fredii
Substrates and products: 3',5'-cAMP + H2O -> 5'-AMP; 3',5'-cGMP + H2O -> 5'-GMP; not: 2',3'-cAMP; nucleoside 3',5'-cyclic phosphate + H2O -> nucleoside 5'-phosphate
Metals and ions: Cu2+ (stimulates at 2.5 mM); no metal ion required
Activators (+): ascorbic acid (reduced, slight stimulation); glutathione (reduced, slight stimulation); imidazole
Inhibitors (-): Al3+; Caffeine; dibutyryl cyclic AMP (94% inhibition at 2.5 mM); FAD; Fe2+; Fe3+; methylxanthines; NAD+; NADP+; theophylline; Zn2+
KM: 0.0001 mM for 3',5'-cAMP
Specific activity: 0.727 µmol/min/mg
Subunits: monomer (1 * 59000, SDS-PAGE)
Molecular weight: 57000 Da (gel filtration); 59000 Da (SDS-PAGE)
pH optimum: 7
Thermal stability: 28 °C (80% of activity remains for at least 10 days)

Purvis, K.; Rui, H. High-affinity, calmodulin-dependent isoforms of cyclic nucleotide phosphodiesterase in rat testis (1988), Methods Enzymol., 159, 675-685.
Organisms: Rattus norvegicus
Substrates and products: 3',5'-cAMP + H2O -> 5'-AMP; 3',5'-cGMP + H2O -> 5'-GMP; nucleoside 3',5'-cyclic phosphate + H2O -> nucleoside 5'-phosphate
Metals and ions: Ca2+
Localisation: cytosol
Source tissue: testis

Sharma, R.K.; Wang, J.H. Isolation of bovine brain calmodulin-dependent cyclic nucleotide phosphodiesterase isozymes (1988), Methods Enzymol., 159, 582-594.
Organisms: Bos taurus
Substrates and products: 3',5'-cAMP + H2O -> 5'-AMP; 3',5'-cGMP + H2O -> 5'-GMP; nucleoside 3',5'-cyclic phosphate + H2O -> nucleoside 5'-phosphate
Metals and ions: Ca2+
Source tissue: brain
Subunits: dimer (1 * 60000 + 1 * 63000, heterodimeric or homodimeric, SDS-PAGE)
Molecular weight: 60000 Da (1 * 60000 + 1 * 63000, heterodimeric or homodimeric, SDS-PAGE); 63000 Da (1 * 60000 + 1 * 63000, heterodimeric or homodimeric, SDS-PAGE)
Storage: 0°C, EGTA, rapid loss of activity, inactivation retarded by bovine serum albumin, stability of Ca2+-dependent enzyme; repeated freezing and thawing, loss of activity

Kincaid, R.L.; Vaughan, M. Purification and properties of calmodulin-activated cyclic nucleotide phosphodiesterase from mammalian brain (1988), Methods Enzymol., 159, 557-573.
Organisms: Bos taurus, Mammalia
Substrates and products: nucleoside 3',5'-cyclic phosphate + H2O -> nucleoside 5'-phosphate [Mammalia, Bos taurus]
Metals and ions: Ca2+ [Mammalia, Bos taurus]; Mg2+ (stimulates) [Bos taurus]; Mg2+ (dependent on) [Mammalia, Bos taurus]
Source tissue: brain [Mammalia, Bos taurus]
Subunits: dimer [Mammalia]; dimer (2 * 59000, SDS-PAGE) [Bos taurus]
Molecular weight: 59000 Da (2 * 59000, SDS-PAGE) [Bos taurus]; 112000-124000 Da (equilibrium sedimentation) [Mammalia]
Purification: 5000fold [Mammalia]

Hansen, R.S.; Charbonneau, H.; Beavo, J.A. Purification of calmodulin-stimulated cyclic nucleotide phosphodiesterase by monoclonal antibody affinity chromatography (1988), Methods Enzymol., 159, 543-557.
Organisms: Bos taurus, Rattus norvegicus
Substrates and products: 3',5'-cAMP + H2O -> 5'-AMP [Rattus norvegicus, Bos taurus]; 3',5'-cGMP + H2O -> 5'-GMP [Rattus norvegicus, Bos taurus]; nucleoside 3',5'-cyclic phosphate + H2O -> nucleoside 5'-phosphate [Rattus norvegicus, Bos taurus]
Metals and ions: Ca2+ [Rattus norvegicus, Bos taurus]
Source tissue: brain [Rattus norvegicus, Bos taurus]; heart [Rattus norvegicus, Bos taurus]
Storage: 4-7°C, 40% glycerol, 0.00015 mM NaCl, stable for at least 1 year [Bos taurus]
Purification: 3700fold [Bos taurus]

Chaudry, P.S.; Casillas, E.R. Calmodulin-stimulated cyclic nucleotide phosphodiesterases in plasma membranes of bovine epididymal spermatozoa (1988), Arch. Biochem. Biophys., 262, 439-444.
Organisms: Bos taurus
Substrates and products: 3',5'-cAMP + H2O -> 5'-AMP; 3',5'-cGMP + H2O -> 5'-GMP; nucleoside 3',5'-cyclic phosphate + H2O -> nucleoside 5'-phosphate
Metals and ions: Ca2+ (Ca2+/calmodulin stimulated)
Inhibitors (-): Trifluoperazine
KM: 0.0075 mM for 3',5'-cAMP (two forms of phosphodiesterase); 0.095 mM for 3',5'-cAMP (two forms of phosphodiesterase)
Localisation: membrane; plasma membrane (of spermatozoa)
Source tissue: spermatozoon (epididymal)

Pannbacker, R.G.; Fleischman, D.E.; Reed, D.W. Cyclic nucleotide phosphodiesterase: high activity in a mammalian photoreceptor (1972), Science, 175, 757-758.
Organisms: Bos taurus
Substrates and products: 3',5'-cAMP + H2O -> 5'-AMP; 3',5'-cGMP + H2O -> 5'-GMP; nucleoside 3',5'-cyclic phosphate + H2O -> nucleoside 5'-phosphate
Metals and ions: Mg2+ (required)
Inhibitors (-): Ca2+; Caffeine; dibutyryl cyclic AMP; papaverine; theophylline
KM: 7 mM for 3',5'-cAMP
Localisation: photoreceptor outer segment (rod outer segment)
Source tissue: photoreceptor
Purification: 6fold

Lugnier, C.; Keravis, T.; Le Bec, A.; Pauvert, O.; Proteau, S.; Rousseau, E. Characterization of cyclic nucleotide phosphodiesterase isoforms associated to isolated cardiac nuclei (1999), Biochim. Biophys. Acta, 1472, 431-446.
Organisms: Ovis aries
Localisation: nucleus (PDE4 (56%) and PDE3 (44%) are the main cyclic phosphodiesterase activities in cardiac nuclei)
Source tissue: heart
Names used: PDE3

Yan, C.; Zhao, A.Z.; Bentley, J.K.; Lougney, K.; Ferguson, K.; Beavo, J.A. Molecular cloning and characterization of a calmodulin-dependent phosphodiesterase enriched in olfactory sensory neurons (1995), Proc. Natl. Acad. Sci. USA, 92, 9677-9681.
Organisms: Rattus norvegicus
Substrates and products: 3',5'-cAMP + H2O -> 5'-AMP; 3',5'-cGMP + H2O -> 5'-GMP; nucleoside 3',5'-cyclic phosphate + H2O -> nucleoside 5'-phosphate
Metals and ions: Ca2+ (Ca2+/calmodulin dependent)
KM: 0.0001 mM for 3',5'-cGMP
Source tissue: neuron (olfactory sensory)

Sharma, R.K.; Kalra, J. Characterization of calmodulin-dependent cyclic nucleotide phosphodiesterase isoenzymes (1994), Biochem. J., 299, 97-100.
Organisms: Bos taurus
Substrates and products: 3',5'-cAMP + H2O -> 5'-AMP; 3',5'-cGMP + H2O -> 5'-GMP; nucleoside 3',5'-cyclic phosphate + H2O -> nucleoside 5'-phosphate
Metals and ions: Ca2+ (Ca2+/calmodulin dependent)
Source tissue: brain; heart; lung
Subunits: oligomer (x * 63000, bovine brain, x * 60000, bovine heart, lung and brain, SDS-PAGE)
Molecular weight: 60000 Da (x * 63000, bovine brain, x * 60000, bovine heart, lung and brain, SDS-PAGE); 63000 Da (x * 63000, bovine brain, x * 60000, bovine heart, lung and brain, SDS-PAGE)

Yu, J.; Wolda, S.L.; Frazier, A.L.B.; Florio, V.A.; Martins, T.J.; Snyder, P.B.; Harris, E.A.S.; McCaw, K.N.; Farrell, C.A.; Steiner, B.; Bentley J.K.; Beavo, J.A.; Ferguson, K.; Gelinas, R. Identification and characterization of a human calmodulin-stimulated phosphodiesterase PDE1B1 (1997), Cell. Signal., 9, 519-529.
Organisms: Homo sapiens
Protein: PDE1B (Q01064)
Substrates and products: 3',5'-cGMP + H2O -> 5'-GMP; nucleoside 3',5'-cyclic phosphate + H2O -> nucleoside 5'-phosphate
Metals and ions: Ca2+ (Ca2+/calmodulin stimulated)
Inhibitors (-): 3-isobutyl-1-methylxanthine; 8-methoxymethyl(-3-isobutyl-1-)methylxanthine; Cilostamide; rolipram; vinpocetine; zaprinast
Source tissue: brain
Cloning: expression in Saccharomyces cerevisiae

Kotera, J.; Fujishige, K.; Yuasa, K.; Omori, K. Characterization and phosphorylation of PDE10A2, a novel alternative splice variant of human phosphodiesterase that hydrolyzes cAMP and cGMP (1999), Biochem. Biophys. Res. Commun., 261, 551-557.
Organisms: Homo sapiens
Substrates and products: 3',5'-cAMP + H2O -> 5'-AMP; 3',5'-cGMP + H2O -> 5'-GMP; nucleoside 3',5'-cyclic phosphate + H2O -> nucleoside 5'-phosphate
Source tissue: brain (fetal and adult); heart (fetal and adult); kidney (fetal and adult); liver; lung (fetal)
Cloning: expression in COS-7 cells

Lim, S.T.; Woon, P.Y.; Tan, M.H.J.; Ong, K.K. Identification and characterization of a third form (D3) of cyclic 3'5'-nucleotide phosphodiesterase from Rhizobium fredii (1989), Int. J. Biochem., 21, 909-912.
Organisms: Sinorhizobium fredii
Substrates and products: nucleoside 3',5'-cyclic phosphate + H2O -> nucleoside 5'-phosphate
Activators (+): imidazole (stimulates)
Inhibitors (-): Al3+; Caffeine; Fe3+; theophylline; Zn2+
KM: 0.0002 mM for 3',5'-cAMP
Molecular weight: 42500 Da (gel filtration, a third form of cyclic nucleotide phosphodiesterase)
pH optimum: 5.5-6
Thermal stability: 60 °C (third form of cyclic nucleotide phosphodiesterase looses all its activity after 20 min)

Leroy, M.J.; Degerman, E.; Taira, M.; Murata, T.; Wang, L.H.; Movsesian, M.A.; Meacci, E.; Manganiello, V.C. Characterization of two recombinant PDE3 (cGMP inhibited cyclic nucleotide phosphodiesterase) isoforms, RcGIP1 and HcGIP2, expressed in NIH 3006 murine fibroblasts and Sf9 insect cells (1996), Biochemistry, 35, 10194-10202.
Organisms: Homo sapiens, Rattus norvegicus
Substrates and products: 3',5'-cAMP + H2O -> 5'-AMP [Homo sapiens, Rattus norvegicus]; nucleoside 3',5'-cyclic phosphate + H2O -> nucleoside 5'-phosphate [Homo sapiens, Rattus norvegicus]
Inhibitors (-): cGMP [Homo sapiens, Rattus norvegicus]
Cloning: expression in NIH3006 murine fibroblasts and baculovirus-infected Sf9 insect cells [Homo sapiens]; expression in NIH3006 murine fibroblasts and Sf9 insect cells [Rattus norvegicus]

Clapham, J.C.; Wilderspin, A. Purification and kinetic properties of cardiac calmodulin dependent cyclic nucleotide PDE (PDE-I) (1996), Biochem. Soc. Trans., 24, 320-321.
Organisms: Canis lupus familiaris
Substrates and products: 3',5'-cAMP + H2O -> 5'-AMP; 3',5'-cGMP + H2O -> 5'-GMP; nucleoside 3',5'-cyclic phosphate + H2O -> nucleoside 5'-phosphate
Metals and ions: Ca2+ (Ca2+/calmodulin dependent)
Inhibitors (-): 8-methoxymethyl(-3-isobutyl-1-)methylxanthine; vinpocetine; zaprinast
Source tissue: heart
Subunits: dimer (2 * 68000, SDS-PAGE)
Molecular weight: 68000 Da (2 * 68000, SDS-PAGE); 150000 Da (gel filtration)

Mukai, J.; Asai, T.; Naka, M.; Tanaka, T. Separation and characterization of a novel isoenzyme of cyclic nucleotide phosphodiesterase from rat cerebrum (1994), Br. J. Pharmacol., 111, 389-390.
Organisms: Rattus norvegicus
Substrates and products: 3',5'-cAMP + H2O -> 5'-AMP; 3',5'-cGMP + H2O -> 5'-GMP; nucleoside 3',5'-cyclic phosphate + H2O -> nucleoside 5'-phosphate
Inhibitors (-): nicardipine (weak inhibitor); rolipram (weak inhibitor); SKF 94120 (weak inhibitor); zaprinast (weak inhibitor)
KM: three isoenzymes
Localisation: cytosol
Source tissue: telencephalon

Giorgi, M.; Caniglia, C.; Scarsella, G.; Augusti-Tocco, G. Characterization of 3':5' cyclic nucleotide phosphodiesterase activities of mouse neuroblastoma N18TG2 cells (1993), FEBS Lett., 324, 76-80.
Organisms: Mus musculus
Substrates and products: 3',5'-cAMP + H2O -> 5'-AMP; 3',5'-cGMP + H2O -> 5'-GMP
Inhibitors (-): 5-(2-propoxyphenyl)-2,3-dihydro-7H-[1,2,3]triazolo[4,5-d]pyrimidin-7-one
Ki: 0.0003 mM for 5-(2-propoxyphenyl)-2,3-dihydro-7H-[1,2,3]triazolo[4,5-d]pyrimidin-7-one
KM: biphasic behaviour with 3',5'-cAMP as substrate; 0.0088 mM for 3',5'-cGMP
Source tissue: N18TG2 cell

Fujishige, K.; Kotera, J.; Omori, K. Striatum- and testis-specific phosphodiesterase PDE10A. Isolation and characterization of a rat PDE10A (1999), Eur. J. Biochem., 266, 1118-1127.
Organisms: Rattus norvegicus
Substrates and products: 3',5'-cAMP + H2O -> 5'-AMP; 3',5'-cGMP + H2O -> 5'-GMP; nucleoside 3',5'-cyclic phosphate + H2O -> nucleoside 5'-phosphate
Metals and ions: Ca2+ (stimulation of phosphodiesterase II)
Localisation: cytosol
Source tissue: brain (striatum and olfactory tubercle); testis
Purification: partial

Murata, T.; Sugatani, T.; Tagawa, T. Expression of phosphodiesterase 3 in rat submandibular gland (2000), Arch. Oral Biol., 45, 1043-1047.
Organisms: Rattus norvegicus
Protein: two PDE3 isoforms
Localisation: soluble (about 90% of total activity)
Source tissue: submandibular gland

Murata, T.; Sugatani, T.; Manganiello, V.C.; Shimizu, K.; Tagawa, T. Expression of phosphodiesterase 3 in rat submandibular gland cell lines (2001), Arch. Oral Biol., 46, 453-457.
Organisms: Rattus norvegicus
Protein: PDE3
Inhibitors (-): Cilostamide (50 mM, inhibits growth of acinar epithelial cells by 63%)
Localisation: particle-bound
Source tissue: no activity of PDE3 in A5 epithelial duct cells; submandibular gland (acinar epithelial cell)

Tanaka, S.; Shimooka, S.; Shimomura, H. Changes in phosphodiesterase activity in the developing rat submandibular gland (2002), Arch. Oral Biol., 47, 567-576.
Organisms: Rattus norvegicus
Source tissue: submandibular gland (PDE1 is present in young and adult gland); submandibular gland (PDE2 is present in young gland, not in adult); submandibular gland (PDE3 is present in young and adult gland)
Names used: PDE1; PDE2; PDE3

Sudo, T.; Tachibana, K.; Toga, K.; Tochizawa, S.; Inoue, Y.; Kimura, Y.; Hidaka, H. Potent effects of novel anti-platelet aggregatory cilostamide analogues on recombinant cyclic nucleotide phosphodiesterase isozyme activity (2000), Biochem. Pharmacol., 59, 347-356.
Organisms: Bos taurus
Substrates and products: 3',5'-cAMP + H2O -> adenosine 5'-phosphate (PDE1); 3',5'-cAMP + H2O -> adenosine 5'-phosphate (PDE2); 3',5'-cAMP + H2O -> adenosine 5'-phosphate (PDE3A); 3',5'-cAMP + H2O -> adenosine 5'-phosphate (PDE3B); 3',5'-cGMP + H2O -> guanosine 5'-phosphate (PDE1); 3',5'-cGMP + H2O -> guanosine 5'-phosphate (PDE3A); 3',5'-cGMP + H2O -> guanosine 5'-phosphate (PDE3B)
Inhibitors (-): (-)-6-(3-(3-cyclopropyl-3-((1R,2R)-2-hydroxycyclohexyl)ureido)-propoxy)-2(1H)-quinolinone (IC50: 0.0001 mM, PDE3A; IC50: 0.00028 mM, PDE3B); 2-cyclohexyl-2-methyl-N1-[3-(2-oxo-1,2-dihydro-6-quinolyl,oxy)propyl]-1-hydrazinecarboxamide (IC50: 0.00000034 mM, PDE3A, highly selective PDE3 inhibitor; IC50: 0.0000019 mM, PDE3B; IC50: 0.0.0209 mM, PDE2; IC50: 0.1129 mM, PDE1); 6-(3-(3-cyclooctyl-3-((1R,2R)-2-hydroxycyclohexyl)ureido)-propoxy)-2(1H)-quinolinone (IC50: 0.00000032 mM, PDE3A, highly selective PDE3 inhibitor; IC50: 0.0000015 mM, PDE3B; IC50: 0.0429 mM, PDE1; IC50: 0.0523 mM, PDE2); amrinone (IC50: 0.0167 mM, PDE3A; IC50: 0.0312 mM, PDE3B); cGMP (IC50: 0.000075 mM, PDE3A; IC50: 0.00032 mM, PDE3B); Cilostamide (IC50: 0.000027 mM, PDE3A; IC50: 0.00005 mM, PDE3B; IC50: 0.0125 mM, PDE2); cilostazol (IC50: 0.0002 mM, PDE3A; IC50: 0.00038 mM, PDE3B; IC50: 0.0452 mM, PDE2); erythro-9-(2-hydroxy-3-nonyl)-adenine (IC50: 0.0092 mM, PDE2); Milrinone (0.2627 mM, PDE1; IC50: 0.0001 mM, PDE3B; IC50: 0.00045 mM, PDE3A); vinpocetine (IC50: 0.0232 mM, PDE1)
Ki: 0.00000022 mM for 6-(3-(3-cyclooctyl-3-((1R,2R)-2-hydroxycyclohexyl)ureido)-propoxy)-2(1H)-quinolinone; 0.0000003 mM for 2-cyclohexyl-2-methyl-N1-[3-(2-oxo-1,2-dihydro-6-quinolyl,oxy)propyl]-1-hydrazinecarboxamide; 0.000062 mM for (-)-6-(3-(3-cyclopropyl-3-((1R,2R)-2-hydroxycyclohexyl)ureido)-propoxy)-2(1H)-quinolinone
IC50: 0.00000032 mM for 6-(3-(3-cyclooctyl-3-((1R,2R)-2-hydroxycyclohexyl)ureido)-propoxy)-2(1H)-quinolinone (IC50: 0.00000032 mM, PDE3A, highly selective PDE3 inhibitor); 0.00000034 mM for 2-cyclohexyl-2-methyl-N1-[3-(2-oxo-1,2-dihydro-6-quinolyl,oxy)propyl]-1-hydrazinecarboxamide (IC50: 0.00000034 mM, PDE3A, highly selective PDE3 inhibitor); 0.0000015 mM for 6-(3-(3-cyclooctyl-3-((1R,2R)-2-hydroxycyclohexyl)ureido)-propoxy)-2(1H)-quinolinone (IC50: 0.0000015 mM, PDE3B); 0.0000019 mM for 2-cyclohexyl-2-methyl-N1-[3-(2-oxo-1,2-dihydro-6-quinolyl,oxy)propyl]-1-hydrazinecarboxamide (IC50: 0.0000019 mM, PDE3B); 0.000027 mM for Cilostamide (IC50: 0.000027 mM, PDE3A); 0.00005 mM for Cilostamide (IC50: 0.00005 mM, PDE3B); 0.000075 mM for cGMP (IC50: 0.000075 mM, PDE3A); 0.0001 mM for (-)-6-(3-(3-cyclopropyl-3-((1R,2R)-2-hydroxycyclohexyl)ureido)-propoxy)-2(1H)-quinolinone (IC50: 0.0001 mM, PDE3A); 0.0001 mM for Milrinone (IC50: 0.0001 mM, PDE3B); 0.0002 mM for cilostazol (IC50: 0.0002 mM, PDE3A); 0.00028 mM for (-)-6-(3-(3-cyclopropyl-3-((1R,2R)-2-hydroxycyclohexyl)ureido)-propoxy)-2(1H)-quinolinone (IC50: 0.00028 mM, PDE3B); 0.00032 mM for cGMP (IC50: 0.00032 mM, PDE3B); 0.00038 mM for cilostazol (IC50: 0.00038 mM, PDE3B); 0.00045 mM for Milrinone (IC50: 0.00045 mM, PDE3A); 0.0092 mM for erythro-9-(2-hydroxy-3-nonyl)-adenine (IC50: 0.0092 mM, PDE2); 0.0125 mM for Cilostamide (IC50: 0.0125 mM, PDE2); 0.0167 mM for amrinone (IC50: 0.0167 mM, PDE3A); 0.0209 mM for 2-cyclohexyl-2-methyl-N1-[3-(2-oxo-1,2-dihydro-6-quinolyl,oxy)propyl]-1-hydrazinecarboxamide (IC50: 0.0.0209 mM, PDE2); 0.0232 mM for vinpocetine (IC50: 0.0232 mM, PDE1); 0.0312 mM for amrinone (IC50: 0.0312 mM, PDE3B); 0.0429 mM for 6-(3-(3-cyclooctyl-3-((1R,2R)-2-hydroxycyclohexyl)ureido)-propoxy)-2(1H)-quinolinone (IC50: 0.0429 mM, PDE1); 0.0452 mM for cilostazol (IC50: 0.0452 mM, PDE2); 0.0523 mM for 6-(3-(3-cyclooctyl-3-((1R,2R)-2-hydroxycyclohexyl)ureido)-propoxy)-2(1H)-quinolinone (IC50: 0.0523 mM, PDE2); 0.1129 mM for 2-cyclohexyl-2-methyl-N1-[3-(2-oxo-1,2-dihydro-6-quinolyl,oxy)propyl]-1-hydrazinecarboxamide (IC50: 0.1129 mM, PDE1)
KM: 0.000094 mM for 3',5'-cAMP (30°C, pH 8.0, PDE3A); 0.00024 mM for 3',5'-cAMP (30°C, pH 8.0, PDE3A); 0.00029 mM for 3',5'-cAMP (30°C, pH 8.0, PDE3B); 0.00047 mM for 3',5'-cAMP (30°C, pH 8.0, PDE3B); 0.0464 mM for 3',5'-cGMP (30°C, pH 8.0, PDE1); 0.0464 mM for 3',5'-cAMP (30°C, pH 8.0, PDE2)
Cloning: baculovirus-expressed PDE1 in Sf9 cells; baculovirus-expressed PDE2 in Sf9 cells; baculovirus-expressed PDE3A in Sf9 cells; baculovirus-expressed PDE3B in Sf9 cells
Names used: PDE1; PDE2; PDE3A; PDE3B

Yan, C.; Zhao, A.Z.; Sonnenburg, W.K.; Beavo, J.A. Stage and cell-specific expression of calmodulin-dependent phosphodiesterases in mouse testis (2001), Biol. Reprod., 64, 1746-1754.
Organisms: Mus musculus
Localisation: spatial and temporal expression profiles of PDE1A, PDE1B, PDE1C and their physiological roles
Source tissue: testis
Organism: isozymes PDE1A, PDE1B, PDE1C

Yuasa, K.; Ohgaru, T.; Asahina, M.; Omori, K. Identification of rat cyclic nucleotide phosphodiesterase 11A (PDE11A). Comparison of rat and human PDE11A splicing variants (2001), Eur. J. Biochem., 268, 4440-4448.
Organisms: Rattus norvegicus
Protein: isozyme PDE11A
Substrates and products: cAMP + H2O -> AMP; cGMP + H2O -> GMP
Inhibitors (-): 5-(3-cyclopentyloxy-4-methoxy-phenyl)-pyrrolidin-2-one (50% inhibition at about 0.1 mM); dipyridamole (50% inhibition at about 0.0002-0.00055 mM); E4021 (50% inhibition at about 0.0005-0.001 mM); erythro-9-(2-hydroxy-3-nonyl)adenine (50% inhibition at about 0.1 mM); isobutylmethylxanthine (50% inhibition at about 0.05 mM); Milrinone (50% inhibition at about 0.1 mM); vinpocetine (50% inhibition at about 0.06-0.09 mM); zaprinast (50% inhibition at about 0.016-0.02 mM)
KM: 0.0013-0.0016 mM for cGMP; 0.002-0.004 mM for cAMP
Source tissue: tissue-specific expression of splice-variants

Sharma, R.K. Diversity of calcium action in regulation of mammalian calmodulin-dependent cyclic nucleotide phosphodiesterase (2003), Indian J. Biochem. Biophys., 40, 77-91.
Organisms: Bos taurus, Mammalia
Protein: overview on PDE1 isozymes [Mammalia]
Natural substrates and products: overview on physiological role [Mammalia, Bos taurus]
Substrates and products: cAMP + H2O -> AMP [Bos taurus]; cGMP + H2O -> GMP [Bos taurus]
Metals and ions: Ca2+ (differential effect on isozymes, activation only in complex with calimodulin, overeview) [Mammalia, Bos taurus]
Activators (+): Calmodulin (differential effect on isozymes, activation only in complex with Ca2+, overview) [Mammalia, Bos taurus]
Inhibitors (-): 3-isobutyl-1-methylxanthine (marked differences in inhibition for isozymes) [Bos taurus]; amantadine (brain 60 kDa isozyme) [Bos taurus]; angiotensin III [Bos taurus]; felodipine [Bos taurus]; nicardipine [Bos taurus]; sarilesin [Bos taurus]
KM: 0.0012 mM for cGMP (brain 63 kDA isozyme) [Bos taurus]; 0.0027 mM for cGMP (brain 60 kDA isozyme) [Bos taurus]; 0.0028 mM for cGMP (lung isozyme) [Bos taurus]; 0.0032 mM for cGMP (heart isozyme) [Bos taurus]; 0.012 mM for cAMP (brain 63 kDA isozyme) [Bos taurus]; 0.035 mM for cAMP (brain 60 kDA isozyme) [Bos taurus]; 0.04 mM for cAMP (heart isozyme) [Bos taurus]; 0.042 mM for cAMP (lung isozyme) [Bos taurus]
Specific activity: kinetic properties, overview [Mammalia]
Localisation: cytosol (mainly) [Mammalia, Bos taurus]
Source tissue: brain (highest enzymic activity) [Bos taurus]; heart (10-20% of activity found in brain) [Bos taurus]
Post-translational modification: phosphoprotein (60 kDa PDE1, substrate of cAMP-dependent protein kinase, 63 kDa PDE1, substrate of calmodulin-dependent protein kinase, reversion for both by calcineurin, overview on regulation by phosphorylation) [Mammalia]; phosphoprotein (regulation by phosphorylation, overview) [Bos taurus]
Subunits: dimer (2 * 60000, SDS-PAGE, brain PDE1 isoform) [Bos taurus]; overview on subunit composition and partial amino acid sequences [Mammalia]; PDE1 exists as tissue-specific and immunological distinct isozymes, overview [Bos taurus]
Molecular weight: overview [Mammalia]; 60000 Da (2 * 60000, SDS-PAGE, brain PDE1 isoform) [Bos taurus]; 116000-124000 Da (sedimentation data) [Bos taurus]
Purification: overview [Mammalia, Bos taurus]

O'Grady, S.M.; Jiang, X.; Maniak, P.J.; Birmachu, W.; Scribner, L.R.; Bulbulian, B.; Gullikson, G.W. Cyclic AMP-dependent Cl secretion is regulated by multiple phosphodiesterase subtypes in human colonic epithelial cells (2002), J. Membr. Biol., 185, 137-144.
Organisms: Homo sapiens
Inhibitors (-): (2R,3R)-3-(6-amino-9H-purin-9-yl)nonan-2-ol (IC50: 0.0043 mM, PDE2); (2Z)-9,10-dimethoxy-3-methyl-2-[(2,4,6-trimethylphenyl)imino]-2,3,6,7-tetrahydro-4H-pyrimido[6,1-a]isoquinolin-4-one (IC50: 0.000006 mM, PDE3; IC50: 0.0012 mM, PDE2; IC50: 0.015 mM, PDE1); 2-[1-(2,4-dichlorobenzyl)-2-methyl-5-(methylmercapto)-1H-indol-3-yl] ethanaminium chloride (IC50: 0.005 mM, PDE1; IC50: 0.037 mM, PDE2); Cilostamide (IC50: 0.00013 mM, PDE3; IC50: 0.048 mM, PDE2; IC50: 0.221 mM, PDE1); quinazolinamine (IC50: 0.01 mM, PDE3; IC50: 0.23 mM, PDE1; IC50: 0.241 mM, PDE2); RP-73401 (IC50: 0.05 mM, PDE3; IC50: 0.067 mM, PDE2; IC50: 0.13 mM, PDE1)
IC50: 0.000006 mM for (2Z)-9,10-dimethoxy-3-methyl-2-[(2,4,6-trimethylphenyl)imino]-2,3,6,7-tetrahydro-4H-pyrimido[6,1-a]isoquinolin-4-one (IC50: 0.000006 mM, PDE3); 0.00013 mM for Cilostamide (IC50: 0.00013 mM, PDE3); 0.0012 mM for (2Z)-9,10-dimethoxy-3-methyl-2-[(2,4,6-trimethylphenyl)imino]-2,3,6,7-tetrahydro-4H-pyrimido[6,1-a]isoquinolin-4-one (IC50: 0.0012 mM, PDE2); 0.0043 mM for (2R,3R)-3-(6-amino-9H-purin-9-yl)nonan-2-ol (IC50: 0.0043 mM, PDE2); 0.005 mM for 2-[1-(2,4-dichlorobenzyl)-2-methyl-5-(methylmercapto)-1H-indol-3-yl] ethanaminium chloride (IC50: 0.005 mM, PDE1); 0.01 mM for quinazolinamine (IC50: 0.01 mM, PDE3); 0.015 mM for (2Z)-9,10-dimethoxy-3-methyl-2-[(2,4,6-trimethylphenyl)imino]-2,3,6,7-tetrahydro-4H-pyrimido[6,1-a]isoquinolin-4-one (IC50: 0.015 mM, PDE1); 0.037 mM for 2-[1-(2,4-dichlorobenzyl)-2-methyl-5-(methylmercapto)-1H-indol-3-yl] ethanaminium chloride (IC50: 0.037 mM, PDE2); 0.048 mM for Cilostamide (IC50: 0.048 mM, PDE2); 0.05 mM for RP-73401 (IC50: 0.05 mM, PDE3); 0.067 mM for RP-73401 (IC50: 0.067 mM, PDE2); 0.13 mM for RP-73401 (IC50: 0.13 mM, PDE1); 0.221 mM for Cilostamide (IC50: 0.221 mM, PDE1); 0.23 mM for quinazolinamine (IC50: 0.23 mM, PDE1); 0.241 mM for quinazolinamine (IC50: 0.241 mM, PDE2)
Source tissue: T-84 cell (PDE1); T-84 cell (PDE2); T-84 cell (PDE3)
Names used: PDE1; PDE2; PDE3